Glycerophospholipid metabolism in Bacillus thuringiensis (strain Al Hakam)

Class: Membrane lipid metabolism

Member: Glycerol-3-phosphate dehydrogenase [NAD(P)+], gene gpsA (BALH_1360), UniProt A0RBW0, EC 1.1.1.94
  dihydroxyacetone phosphate + NADH + H(+) => sn-glycerol 3-phosphate + NAD(+) [RHEA:11092]
  dihydroxyacetone phosphate + NADPH + H(+) => sn-glycerol 3-phosphate + NADP(+) [RHEA:11096]
  Location: Cytoplasm
  Function: Catalyzes the reduction of the glycolytic intermediate dihydroxyacetone phosphate (DHAP) to sn-glycerol 3-phosphate (G3P), the key precursor for phospholipid synthesis.
  Evidence for the pathway: by sequence model
Member: Heptaprenylglyceryl phosphate synthase, gene pcrB (BALH_0296), UniProt A0R904, EC 2.5.1.n9
  sn-glycerol 1-phosphate + all-trans-heptaprenyl diphosphate = 3-heptaprenyl-sn-glycero-1-phosphate + diphosphate [RHEA:33495]
  Cofactors: Mg(2+)
  Function: Prenyltransferase that catalyzes in vivo the transfer of the heptaprenyl moiety of heptaprenyl pyrophosphate (HepPP; 35 carbon atoms) to the C3 hydroxyl of sn-glycerol-1-phosphate (G1P), producing heptaprenylglyceryl phosphate (HepGP). This reaction is an ether-bond-formation step in the biosynthesis of archaea-type G1P-based membrane lipids found in Bacillales.
  Evidence for the pathway: by sequence model
